Interferon Response to SARS and MERS (SBML model, repository aurelien-naldi/preliminary-covid-modeling)

Publication: PMID 22871178

Model of coronavirus effect on the innate interferon pathway. Additional Authors: Alexander Mazein, Cristobal Monraz, Dieter Maier, Inna Kuperstein, Marek Ostaszewski, Marina Esteban, Matti Hoch, Rupert Overall, Vidisha Singh, Vincent Gureghian

Compartments: extracellular; cytosol

Species
- IFNA1_Extracellular Space: symbol S_6; in extracellular; fixed
- RELA: symbol S_8; in extracellular; fixed
- SARS N: symbol S_9; in extracellular; fixed
- SARS nsp3 (SUD): symbol S_10; in extracellular; fixed
- MERS PLPro: symbol S_12; in extracellular; fixed
- SARS nsp1, S, E, N, 3a, 7a: symbol S_18; in extracellular; fixed
- SARS 3b, 8b, 8ab: symbol S_21; in extracellular; fixed
- SARS p6: symbol S_22; in extracellular; fixed
- IFNB1_Extracellular Space: symbol S_23; in extracellular; fixed
- MERS PLPRo: symbol S_25; in extracellular; fixed
- MERS 5: symbol S_27; in extracellular; fixed
- MERS 4a: symbol S_28; in extracellular; fixed
- SARS 9b: symbol S_33; in extracellular; fixed
- SARS M: symbol S_34; in extracellular; fixed
- PLpro (nsp3): symbol S_36; in extracellular; fixed
- SARS E: symbol S_40; in extracellular; fixed
- TBK1: symbol S_42; in extracellular; fixed
- PAMP_simple_molecule: symbol S_51; in extracellular; fixed
- MERS 4a, 4b: symbol S_53; in extracellular; fixed
- IFNAR_complex: symbol S_55; in extracellular; fixed
- SARS PLPro: symbol S_57; in extracellular; fixed
- nsp 15 (SARS, 229E, MHV): symbol S_58; in extracellular; fixed
- IFNB1_secreted molecules: symbol S_1; in cytosol; initial 0; levels 0-1
- Innate immunity_phenotype: symbol S_2; in cytosol; initial 0; levels 0-1
- OAS1: symbol S_3; in cytosol; initial 0; levels 0-1
- IFNA1_IFNAR_complex: symbol S_4; in cytosol; initial 0; levels 0-1
- IFNB1_IFNAR_complex: symbol S_5; in cytosol; initial 0; levels 0-1
- EIF2AK: symbol S_7; in cytosol; initial 0; levels 0-1
- OAS2: symbol S_11; in cytosol; initial 0; levels 0-1
- OAS3: symbol S_13; in cytosol; initial 0; levels 0-1
- MAVS: symbol S_14; in cytosol; initial 0; levels 0-1
- Viral RNA_simple_molecule: symbol S_15; in cytosol; initial 0; levels 0-1
- MYD88_TCAM1_complex: symbol S_16; in cytosol; initial 0; levels 0-1
- RIG1_MDA5_complex: symbol S_17; in cytosol; initial 0; levels 0-1
- OAS3_rna: symbol S_19; in cytosol; initial 0; levels 0-1
- TLR_PAMP_complex: symbol S_20; in cytosol; initial 0; levels 0-1
- IRF3: symbol S_24; in cytosol; initial 0; levels 0-1
- TBK1_IKBKE_complex: symbol S_26; in cytosol; initial 0; levels 0-1
- NFKB1_cytoplasm: symbol S_29; in cytosol; initial 0; levels 0-1
- NFKBIA: symbol S_30; in cytosol; initial 0; levels 0-1
- IFNA1_secreted molecules: symbol S_31; in cytosol; initial 0; levels 0-1
- IKK_complex: symbol S_32; in cytosol; initial 0; levels 0-1
- OAS2_rna: symbol S_35; in cytosol; initial 0; levels 0-1
- NFKB1_nucleus: symbol S_37; in cytosol; initial 0; levels 0-1
- EIF2AK_rna: symbol S_38; in cytosol; initial 0; levels 0-1
- TRAF6: symbol S_39; in cytosol; initial 0; levels 0-1
- NFKB_NFKBIA_complex: symbol S_41; in cytosol; initial 0; levels 0-1
- STAT1/2_IRF9_complex: symbol S_43; in cytosol; initial 0; levels 0-1
- JAK1_TYK2_complex: symbol S_44; in cytosol; initial 0; levels 0-1
- MAP3K7: symbol S_45; in cytosol; initial 0; levels 0-1
- IFNA1_rna: symbol S_46; in cytosol; initial 0; levels 0-1
- ISRE_complex: symbol S_47; in cytosol; initial 0; levels 0-1
- TRAF3: symbol S_48; in cytosol; initial 0; levels 0-1
- MAPK8/14_complex: symbol S_49; in cytosol; initial 0; levels 0-1
- IKBKE: symbol S_50; in cytosol; initial 0; levels 0-1
- OAS1_rna: symbol S_52; in cytosol; initial 0; levels 0-1
- IFNB1_rna: symbol S_54; in cytosol; initial 0; levels 0-1
- AP-1_complex: symbol S_56; in cytosol; initial 0; levels 0-1
- RALBP1: symbol S_59; in cytosol; initial 0; levels 0-1
- p50_p65_complex: symbol S_60; in cytosol; initial 0; levels 0-1

Logical rules
- IFNB1_secreted molecules: level 1 if S_54 = 1; otherwise 0
   inputs: IFNB1_rna (activates)
- Innate immunity_phenotype: level 1 if S_3 = 1 or S_7 = 1 or S_11 = 1 or S_13 = 1 or S_10 = 1; otherwise 0
   inputs: OAS3 (activates), SARS nsp3 (SUD) (activates), EIF2AK (activates), OAS1 (activates), OAS2 (activates)
- OAS1: level 1 if S_52 = 1 and (S_58 = 1 or not (S_58 = 1)) or not (S_58 = 1 or S_52 = 1); otherwise 0
   inputs: nsp 15 (SARS, 229E, MHV) (dual effect), OAS1_rna (activates)
- IFNA1_IFNAR_complex: level 1 if S_55 = 1 and S_6 = 1; otherwise 0
   inputs: IFNAR_complex (activates), IFNA1_Extracellular Space (activates)
- IFNB1_IFNAR_complex: level 1 if S_55 = 1 and S_23 = 1; otherwise 0
   inputs: IFNB1_Extracellular Space (activates), IFNAR_complex (activates)
- EIF2AK: level 1 if S_38 = 1 and (not (S_58 = 1) or S_58 = 1) or not (S_58 = 1 or S_38 = 1); otherwise 0
   inputs: nsp 15 (SARS, 229E, MHV) (dual effect), EIF2AK_rna (activates)
- OAS2: level 1 if S_35 = 1 and (not (S_58 = 1) or S_58 = 1) or not (S_58 = 1 or S_35 = 1); otherwise 0
   inputs: nsp 15 (SARS, 229E, MHV) (dual effect), OAS2_rna (activates)
- OAS3: level 1 if S_19 = 1 and (S_58 = 1 or not (S_58 = 1)) or not (S_58 = 1 or S_19 = 1); otherwise 0
   inputs: nsp 15 (SARS, 229E, MHV) (dual effect), OAS3_rna (activates)
- MAVS: level 1 if S_17 = 1 and not (S_33 = 1); otherwise 0
   inputs: RIG1_MDA5_complex (activates), SARS 9b (inhibits)
- Viral RNA_simple_molecule: level 1 if not (S_28 = 1); otherwise 0
   inputs: MERS 4a (inhibits)
- MYD88_TCAM1_complex: level 1 if S_20 = 1; otherwise 0
   inputs: TLR_PAMP_complex (activates)
- RIG1_MDA5_complex: level 1 if S_15 = 1 and not (S_58 = 1) and not (S_34 = 1) and not (S_12 = 1) and not (S_9 = 1); otherwise 0
   inputs: Viral RNA_simple_molecule (activates), nsp 15 (SARS, 229E, MHV) (inhibits), SARS M (inhibits), MERS PLPro (inhibits), SARS N (inhibits)
- OAS3_rna: level 1 if S_47 = 1; otherwise 0
   inputs: ISRE_complex (activates)
- TLR_PAMP_complex: level 1 if S_51 = 1; otherwise 0
   inputs: PAMP_simple_molecule (activates)
- IRF3: level 1 if S_26 = 1 and not (S_53 = 1) and not (S_21 = 1) and not (S_36 = 1) and not (S_57 = 1) and not (S_27 = 1) and not (S_9 = 1); otherwise 0
   inputs: MERS 4a, 4b (inhibits), TBK1_IKBKE_complex (activates), SARS 3b, 8b, 8ab (inhibits), PLpro (nsp3) (inhibits), SARS PLPro (inhibits), MERS 5 (inhibits), SARS N (inhibits)
- TBK1_IKBKE_complex: level 1 if S_50 = 1 and (S_42 = 1 and S_48 = 1 and not (S_57 = 1) or S_14 = 1 and S_42 = 1 and not (S_57 = 1)); otherwise 0
   inputs: MAVS (activates), TBK1 (activates), TRAF3 (activates), IKBKE (activates), SARS PLPro (inhibits)
- NFKB1_cytoplasm: level 1 if S_41 = 1; otherwise 0
   inputs: NFKB_NFKBIA_complex (activates)
- NFKBIA: level 1 if S_41 = 1; otherwise 0
   inputs: NFKB_NFKBIA_complex (activates)
- IFNA1_secreted molecules: level 1 if S_46 = 1; otherwise 0
   inputs: IFNA1_rna (activates)
- IKK_complex: level 1 if S_59 = 1 and not (S_34 = 1) or S_39 = 1 and not (S_34 = 1); otherwise 0
   inputs: TRAF6 (activates), SARS M (inhibits), RALBP1 (activates)
- OAS2_rna: level 1 if S_47 = 1 and S_24 = 1; otherwise 0
   inputs: ISRE_complex (activates), IRF3 (activates)
- NFKB1_nucleus: level 1 if S_29 = 1; otherwise 0
   inputs: NFKB1_cytoplasm (activates)
- EIF2AK_rna: level 1 if S_47 = 1; otherwise 0
   inputs: ISRE_complex (activates)
- TRAF6: level 1 if S_16 = 1 and not (S_36 = 1) and not (S_57 = 1); otherwise 0
   inputs: MYD88_TCAM1_complex (activates), PLpro (nsp3) (inhibits), SARS PLPro (inhibits)
- NFKB_NFKBIA_complex: level 1 if S_18 = 1 and not (S_53 = 1) and not (S_25 = 1) and not (S_32 = 1); otherwise 0
   inputs: MERS 4a, 4b (inhibits), SARS nsp1, S, E, N, 3a, 7a (activates), MERS PLPRo (inhibits), IKK_complex (inhibits)
- STAT1/2_IRF9_complex: level 1 if S_44 = 1 and not (S_22 = 1); otherwise 0
   inputs: JAK1_TYK2_complex (activates), SARS p6 (inhibits)
- JAK1_TYK2_complex: level 1 if S_4 = 1 or S_5 = 1; otherwise 0
   inputs: IFNB1_IFNAR_complex (activates), IFNA1_IFNAR_complex (activates)
- MAP3K7: level 1 if S_39 = 1; otherwise 0
   inputs: TRAF6 (activates)
- IFNA1_rna: level 1 if S_56 = 1 and S_37 = 1 and S_60 = 1; otherwise 0
   inputs: NFKB1_nucleus (activates), p50_p65_complex (activates), AP-1_complex (activates)
- ISRE_complex: level 1 if S_43 = 1; otherwise 0
   inputs: STAT1/2_IRF9_complex (activates)
- TRAF3: level 1 if S_16 = 1 and not (S_36 = 1) and not (S_57 = 1); otherwise 0
   inputs: MYD88_TCAM1_complex (activates), PLpro (nsp3) (inhibits), SARS PLPro (inhibits)
- MAPK8/14_complex: level 1 if S_42 = 1 or S_45 = 1; otherwise 0
   inputs: TBK1 (activates), MAP3K7 (activates)
- IKBKE: level 1 if not (S_36 = 1); otherwise 0
   inputs: PLpro (nsp3) (inhibits)
- OAS1_rna: level 1 if S_47 = 1 and S_24 = 1; otherwise 0
   inputs: ISRE_complex (activates), IRF3 (activates)
- IFNB1_rna: level 1 if S_56 = 1 and S_37 = 1 and S_60 = 1; otherwise 0
   inputs: NFKB1_nucleus (activates), p50_p65_complex (activates), AP-1_complex (activates)
- AP-1_complex: level 1 if S_49 = 1 or S_40 = 1; otherwise 0
   inputs: SARS E (activates), MAPK8/14_complex (activates)
- RALBP1: level 1 if S_16 = 1 or S_14 = 1; otherwise 0
   inputs: MAVS (activates), MYD88_TCAM1_complex (activates)
- p50_p65_complex: level 1 if S_29 = 1 and S_8 = 1; otherwise 0
   inputs: RELA (activates), NFKB1_cytoplasm (activates)